dTDP-6-deoxy-beta-L-mannose:N-acetyl-alpha-D-glucosaminyl-diphospho-trans,octacis-decaprenol 3-alpha-L-rhamnosyltransferase
KEGG reaction R10175

[Equation]
dTDP-L-rhamnose + N-Acetyl-alpha-D-glucosaminyl-diphospho-trans,octacis-decaprenol <=> dTDP + alpha-L-Rhamnopyranosyl-(1->3)-N-acetyl-alpha-D-glucosaminyl-diphospho-trans,octacis-decaprenol

[Compounds]
  dTDP (C00363, C10H16N2O11P2)
  dTDP-L-rhamnose (C03319, C16H26N2O15P2)
  N-Acetyl-alpha-D-glucosaminyl-diphospho-trans,octacis-decaprenol (C20390, C58H97NO12P2)
  alpha-L-Rhamnopyranosyl-(1->3)-N-acetyl-alpha-D-glucosaminyl-diphospho-trans,octacis-decaprenol (C20416, C64H107NO16P2)

[Substrate-product pairs]
  dTDP / dTDP-L-rhamnose (RC00005)
  N-Acetyl-alpha-D-glucosaminyl-diphospho-trans,octacis-decaprenol / alpha-L-Rhamnopyranosyl-(1->3)-N-acetyl-alpha-D-glucosaminyl-diphospho-trans,octacis-decaprenol (RC00049)

[Enzymes]
  N-acetylglucosaminyl-diphospho-decaprenol L-rhamnosyltransferase (EC 2.4.1.289)

[Orthologs]
  N-acetylglucosaminyl-diphospho-decaprenol L-rhamnosyltransferase (wbbL, K16870)

[Comment]
  Same as: R12077

[Cross-references]
  RHEA: 34490
